Caption: The classic pathway involves generation of NO through L-arginine. In the presence of molecular oxygen and several cofactors, nitric oxide synthases (NOS) catalyze the oxidation of the amino acid L-arginine to NO. NO is oxidized to nitrite (NO2-) and nitrate (NO3-) (dashed arrows). The alternative pathway involves generation of NO through reduction of nitrate and nitrite. Endogenously generated nitrate and nitrate from the diet can be reduced to nitrite by oral bacteria. Nitrite is absorbed systemically, and via several enzymatic and non-enzymatic pathways reduced to NO. Adapted from Hezel and Weitzberg with permission [].
Paper: Functional Foods for Augmenting Nitric Oxide Activity and Reducing the Risk for Salt-Induced Hypertension and Cardiovascular Disease in Japan. Theodore W. Kurtz, et al. J Cardiol. ;72(1):42-49. PMC5971139, F4
Pathway figure: Functional Foods for Augmenting Nitric Oxide Activity and Reducing the Risk for Salt-Induced Hypertension and Cardiovascular Disease in Japan
